An enzyme

Reaction
* ATP + (R)-4'-phosphopantothenate + L-cysteine = AMP + diphosphate + N-[(R)-4'-phosphopantothenoyl]-L-cysteine

Reactions in KEGG
* ATP + D-4'-Phosphopantothenate + L-Cysteine <=> AMP + Diphosphate + (R)-4'-Phosphopantothenoyl-L-cysteine (R04230)

Substrates
* ATP; (R)-4'-phosphopantothenate; L-cysteine

Products
* AMP; diphosphate; N-[(R)-4'-phosphopantothenoyl]-L-cysteine

Pathways
* Pantothenate and CoA biosynthesis (map00770)

Name of this enzyme: phosphopantothenate---cysteine ligase (ATP)
EC 6.3.2.51
Class: Ligases > Forming carbon-nitrogen bonds > Acid-D-amino-acid ligases (peptide synthases)
Systematic name: (R)-4'-phosphopantothenate:L-cysteine ligase (ATP-utilizing)
Also called: phosphopantothenoylcysteine synthetase (ambiguous); PPCS (gene name)

Comment
* A key enzyme in the production of coenzyme A. The eukaryotic enzyme requires ATP, in contrast to the bacterial enzyme, EC 6.3.2.5, phosphopantothenate---cysteine ligase (CTP), which requires CTP.

Orthologs
* phosphopantothenate---cysteine ligase (ATP) (PPCS, COAB, K01922): human PPCS; budding yeast CAB2; Arabidopsis COAB, AT5G02080

History
* EC 6.3.2.51 created 2017

References
* Daugherty M et al. Complete reconstitution of the human coenzyme A biosynthetic pathway via comparative genomics. J Biol Chem 277:21431-9 (2002) PMID:11923312
* Manoj N et al. Structure of human phosphopantothenoylcysteine synthetase at 2.3 A resolution. Structure 11:927-36 (2003) PMID:12906824
* Kupke T et al. 4'-phosphopantetheine and coenzyme A biosynthesis in plants. J Biol Chem 278:38229-37 (2003) PMID:12860978
